Pathway figure: Proposed models for CrRLK-dependent signaling pathways in plant cells
Paper: New insights into the functional roles of CrRLKs in the control of plant cell growth and development. Candida Nibau, et al. Plant Signal Behav. 2011 May;6(5):655-659. PMC3172831, F1

Caption: Proposed models for CrRLK-dependent signaling pathways in plant cells. Identified components of the pathway are shown in black/color and putative/proposed ones in gray. (A) In root hairs, FER is activated by a yet unidentified ligand. This activation recruits ROPGEF1 that in turn activates the RAC/ROP protein. RAC/ROP activation leads to a series of downstream events including the activation of the NADPH oxidase (NOX) that stimulates reactive oxygen species (ROS) production. ROS, possibly acting together with other cellular pathways mediated by other RAC/ROP effectors such as RICs (ROP interactive CRIB motif-containing proteins), and ICR1 (Interactor of constitutive active ROPs), regulate root hair polar growth. (B) Model for the pollen tube-synergid cell interaction. In the elongating pollen tube ANX1/ANX2 signaling is necessary to support polar growth. We propose that ANX1/ANX2 activate RAC/ROP signaling pathways as is the case in root hairs and this will in turn activate many downstream effectors and ROS production essential for the maintenance of polar growth. On the synergid cell side, FER is inactive and synergid cell integrity is maintained. Upon pollen tube arrival, FER is activated leading to synergid cell degeneration and this may be mediated by RAC/ROP-dependent ROS production. In addition, FER triggers the relocalization of NTA from the endomembrane system to the cell membrane. This might promote the release of signals or extracellular matrix material and could be mediated by ICR1 through the activation of RAC/ROP signaling. One possible scenario is that ANX1/ANX2 and FER compete for the same ligands; upon pollen tube arrival, FER sequesters the ligand, preventing ANX1/ANX2 activity causing pollen tube rupture. Another possibility is that activated FER triggers a signaling cascade leading to the release of a signal that causes pollen tube rupture. (C) Model for the role of FER during fungal hyphae infection. FER regulates hyphae penetration possibly through the activation of MLO proteins and the inhibition of ROS production through a yet unknown mechanism.
